MNXR112797: S-adenosyl-L-methionine:methaneselenol Se-methyltransferase

Reaction: methylselenol + S-adenosyl-L-methionine = S-adenosyl-L-homocysteine + H(+) + dimethylselenide
Mass and charge balanced.
EC numbers: 2.1.1.-

The same reaction in each source database:
- KEGG R09369 (S-adenosyl-L-methionine:methaneselenol Se-methyltransferase): S-Adenosyl-L-methionine + Methaneselenol <=> S-Adenosyl-L-homocysteine + Dimethyl selenide
- ModelSEED rxn16210 (S-adenosyl-L-methionine:methaneselenol Se-methyltransferase; R09369): S-Adenosyl-L-methionine + Methaneselenol = S-Adenosyl-homocysteine + H+ + Dimethyl selenide
